A compound

[Reactions]
* this compound + Oxygen <=> meta-Substituted 3-methoxy-1,2-benzoquinone + H2O (R13519, EC 1.14.18.13)

This compound is para-Substituted 2-methoxyphenol.
KEGG compound C23050
